Transferred to 1.14.19.62
EC 1.3.3.9
Class: Oxidoreductases > Acting on the CH-CH group of donors > With oxygen as acceptor

[Comment]
* Transferred entry: secologanin synthase. Now EC 1.14.19.62, secologanin synthase

[History]
* EC 1.3.3.9 created 2002, deleted 2018
